Organism: Homo sapiens
Source: PhosphoSitePlus regulatory sites

Modified sites with a known effect (2):
- S17 phosphorylation: RLVEQLLsPRTQAQR | function: molecular association, regulation | protein binding: STX1A (disrupted) | PMID 17224448
- S327 phosphorylation: TQDSRMEsPIPILPL | process: neural plasticity; autophagy, induced | PMID 34954322

Protein: SEPTIN5 (septin 5)
Protein type: Cell cycle regulation; Cytoskeletal; Hydrolase; Vesicle
UniProt: Q99719-2
